EC 1.14.14.85: 7-deoxyloganate 7-hydroxylase

Reaction catalysed:
- 7-deoxyloganate + reduced [NADPH--hemoprotein reductase] + O2 = loganate + oxidized [NADPH--hemoprotein reductase] + H2O + H(+)
Other names: 7-deoxyloganin 7-hydroxylase; CYP72A224
Comments:
- Formerly EC 1.14.13.74.
Class: Oxidoreductases (EC 1.-.-.-) > Acting on paired donors, with incorporation or reduction of molecular oxygen. The oxygen incorporated need not be derived from O2 (EC 1.14.-.-) > With reduced flavin or flavoprotein as one donor, and incorporation of one atom of oxygen (EC 1.14.14.-)
Rhea reactions: 7-deoxyloganin + reduced [NADPH--hemoprotein reductase] + O2 = loganin + oxidized [NADPH--hemoprotein reductase] + H2O + H(+) (RHEA:11452); 7-deoxyloganate + reduced [NADPH--hemoprotein reductase] + O2 = loganate + oxidized [NADPH--hemoprotein reductase] + H2O + H(+) (RHEA:57576)
Pathways recorded on its proteins:
- Alkaloid biosynthesis (1)

Swiss-Prot proteins (1 in 1 organisms):
- Catharanthus roseus (Madagascar periwinkle) (Vinca rosea): 7DLH (U5NE19)
